# Ceramide inositol phosphomannosylinositol (t18:0)

SwissLipids class SLM:000509170.
Synonyms: inositol phosphomannosylinositol-1-phospho-N-acyl-4R-hydroxysphinganine | inositol phosphomannosylinositol-1-phospho-N-acyl-4R-hydroxysphinganine(2-) | Ins-1-6-Man-1-2-Ins-1-P-Cer(t18:0)(2-)
Parent class: Ins-1-P-6-Man-1-2-Ins-1-P-Cer
Formula: C37H68NO25P2R
SMILES: N([C@H]([C@@H]([C@@H](CCCCCCCCCCCCCC)O)O)COP([O-])(=O)O[C@H]1[C@@H]([C@H]([C@@H]([C@H]([C@H]1O)O)O)O)OC2[C@H]([C@H]([C@@H]([C@H](O2)COP([O-])(=O)O[C@H]3[C@@H]([C@H]([C@@H]([C@H]([C@H]3O)O)O)O)O)O)O)O)C(=O)*
ChEBI: CHEBI:139090
Lipid structures in the class: 21
PMIDs: 11006294

1 Ceramide inositol phosphomannosylinositol (t18:0) + 1 H2O => 1 Ceramide (t18:0) + 1 mannose-(1D-myo-inositol 1-phosphate)2 + 1 H+ (RHEA:55701), catalysed by ISC1 (Saccharomyces cerevisiae S288c)
Proteins acting on it or on its members in Saccharomyces cerevisiae (strain ATCC 204508 / S288c) (Baker's yeast): ISC1 (Inositol phosphosphingolipids phospholipase C)